IRGC (Homo sapiens): relations recorded in Comparative Toxicogenomics Database

IRGC is affected by Aflatoxin B2 alpha [PMID 30157460]; Licochalcone B [PMID 33647349]; benzo[a]pyrene [PMID 27901495]; benzo[e]pyrene [PMID 30157460]; methapyrilene [PMID 30157460]; rotenone [PMID 29955902]; testosterone [PMID 33359661].